Organism: Homo sapiens
Source: PhosphoSitePlus regulatory sites

Modified sites with a known effect (5):
- S144 phosphorylation: PLHVRRSsDPALIGL | function: molecular association, regulation | process: cytoskeletal reorganization | protein binding: GAB1 (disrupted); 14-3-3 zeta (induced) | PMID 14653998; 22883624
- S827 phosphorylation: REGFGRQsMSEKRTK | function: phosphorylation | protein binding: PKCI (disrupted) | note: apical-junctional polarization | PMID 27554858
- S873 phosphorylation: VDDQKAGsPSRDVGP | function: molecular association, regulation | protein binding: GAB1 (disrupted) | PMID 22883624
- S889 phosphorylation: LGLKKSSsLESLQTA | function: molecular association, regulation | protein binding: 14-3-3 zeta (induced) | PMID 15721295
- Y1127 phosphorylation: GHMMDALyAQVKKPR | function: molecular association, regulation | process: cytoskeletal reorganization | protein binding: LIMK2 (disrupted) | PMID 17053785

Protein: PARD3 (par-3 family cell polarity regulator)
Protein type: Adaptor/scaffold; Motility/polarity/chemotaxis
UniProt: Q8TEW0
